Target family: C54: Aut2 peptidase
Class: enzyme

Members:
1. autophagy related 4B cysteine peptidase: ATG4B (autophagy related 4B cysteine peptidase)